Pathway figure: HSP90 mediates IFNGamma-induced adaptive immune resistance in pancreatic cancer
Paper: HSP90 as an emerging barrier to immune checkpoint blockade therapy. Daolin Tang, et al. Oncoscience. 2022;9:20-22. PMC9033023, F1
Text mining of the figure suggests these Homo sapiens genes: IFNGR1, IFNG, JAK1, JAK2, STAT1, IFNGR2, TSPAN5
Text mining of the figure suggests these Mus musculus genes: Ifngr1, Ifng, Jak1, Jak2, Stat1, Ifngr2, Tspan5

Caption: Cytotoxic CD8+ T cells in the tumor microenvironment can produce IFNγ. IFNγ binds to receptors (IFNGR1 and IFNGR2) on cancer cells, leading to the activation of the JAK-STAT1 pathway and subsequent expression of IDO1. IFNG-induced IDO1 expression requires increased protein stability of STAT1 mediated by the HSP90-SUGT1 chaperone complex. The activity of IDO1 in the production of kynurenine is mediated by iron, while the release of kynurenine is mediated by TSPAN5. Kynurenine is a potent immunosuppressive metabolite of various immune cells, including CD8+ T cells.
